One subsystem of Canto-Encalada2022-FBA of simultaneous degradation of ammonia and pollutants (BioModels BIOMD0000001061), a genome-scale metabolic model of Nitrosomonas europaea: 4 reactions and 2 genes.
The model assigns no subsystems; reactions are grouped by the KEGG pathway of their KEGG reaction, so a group may be only a fragment of its pathway.

1. Acetyl-CoA C-acyltransferase (butanoyl-CoA) (r), EC 2.3.1.16, 2.3.1.9
   Acetyl-CoA + Butanoyl-CoA <=> CoA + 3-Oxohexanoyl-CoA  (cytosol)
   Genes: ALW85_RS11820 or ALW85_RS07980

2. Acetyl-CoA C-acyltransferase (octanoyl-CoA) (r), EC 2.3.1.16, 2.3.1.9
   Acetyl-CoA + Octanoyl-CoA (n-C8:0CoA) <=> CoA + 3-Oxodecanoyl-CoA  (cytosol)
   Genes: ALW85_RS11820 or ALW85_RS07980

3. Acetyl-CoA C-acyltransferase (dodecanoyl-CoA) (r), EC 2.3.1.16, 2.3.1.9
   Acetyl-CoA + Dodecanoyl-CoA (n-C12:0CoA) <=> CoA + 3-Oxotetradecanoyl-CoA  (cytosol)
   Genes: ALW85_RS11820 or ALW85_RS07980

4. Acetyl-CoA C-acyltransferase (tetradecanoyl-CoA) (r), EC 2.3.1.155, 2.3.1.16, 2.3.1.9
   Acetyl-CoA + Tetradecanoyl-CoA (n-C14:0CoA) <=> CoA + 3-Oxohexadecanoyl-CoA  (cytosol)
   Genes: ALW85_RS11820 or ALW85_RS07980

Subsystem: Fatty acid elongation